Organism: Homo sapiens
Source: miRTarBase
Content: experimentally tested microRNA to target interactions; genes are those of the organism named

Repressed targets with strong evidence (4):
- CTNNB1 (catenin beta 1): Luciferase reporter assay, Western blotting, Immunoprecipitaion (IP), Immunofluorescence, qRT-PCR, In situ hybridization (site AGCUUUUGCAACUAAUACUCA); PMID 32318572
- DDIT4 (DNA damage inducible transcript 4): Flow cytometry, Luciferase reporter assay, qRT-PCR (site uuacaUGAAGAUAAGAUACUCa); PMID 32982585
- MTOR (mechanistic target of rapamycin kinase): Luciferase reporter assay; PMID 27097372
- NNT-AS1 (NNT antisense RNA 1): Luciferase reporter assay, qRT-PCR (site auuugaagaggacaAAUACUCu); PMID 32982585

Weak evidence from HITS-CLIP, PMID 19536157 (5):
MYCBP2, NDUFAF7, TNFRSF10B, SELENOI, NGDN

Weak evidence from HITS-CLIP, PMID 21572407 (1):
TSPAN6

Weak evidence from HITS-CLIP, PMID 23313552 (6):
CPS1, DYNC1I2, NR3C1, PGM2L1, SMC2, ZNF426

Weak evidence from HITS-CLIP, PMID 23824327 (13):
NFATC2, PEX26, ADO, CYB5D1, RNF11, WDR3, DSTYK, LINC02908, CD86, PSPH, PPID, SLAMF1, MBOAT2

Weak evidence from HITS-CLIP, PMID 24906430 (1):
- RALGAPB (Ral GTPase activating protein non-catalytic subunit beta)

Weak evidence from HITS-CLIP, PMID 27418678 (2):
ST18, NKAIN1

Weak evidence from PAR-CLIP, HITS-CLIP, PMID 21572407 (1):
TMEM47

Weak evidence from PAR-CLIP, PMID 20371350 (17):
- HNRNPA1L2 (heterogeneous nuclear ribonucleoprotein A1 like 2)
- SESN3 (sestrin 3)
- HNRNPA1 (heterogeneous nuclear ribonucleoprotein A1)
- PEDS1-UBE2V1 (PEDS1-UBE2V1 readthrough)
- DLX2 (distal-less homeobox 2)
- SIX4 (SIX homeobox 4)
- AUTS8 (Autism, susceptibility to, 8)
- SLC30A1 (solute carrier family 30 member 1)
- WBP11 (WW domain binding protein 11)
- PAWR (pro-apoptotic WT1 regulator)
- UBE2V1 (ubiquitin conjugating enzyme E2 V1)
- ZWINT (ZW10 interacting kinetochore protein)
- NPTX1 (neuronal pentraxin 1)
- PEDS1 (plasmanylethanolamine desaturase 1)
- ZNF333 (zinc finger protein 333)
- RPS15A (ribosomal protein S15a)
- BACH1 (BTB domain and CNC homolog 1)

Weak evidence from PAR-CLIP, PMID 21572407 (14):
- PPP6C (protein phosphatase 6 catalytic subunit)
- TMCC1 (transmembrane and coiled-coil domain family 1)
- CCDC127 (coiled-coil domain containing 127)
- RPL10 (ribosomal protein L10)
- HOXA13 (homeobox A13)
- GPR180 (G protein-coupled receptor 180)
- SNX10 (sorting nexin 10)
- PIP5K1C (phosphatidylinositol-4-phosphate 5-kinase type 1 gamma)
- TACC1 (transforming acidic coiled-coil containing protein 1)
- SEC23IP (SEC23 interacting protein)
- ZBTB41 (zinc finger and BTB domain containing 41)
- KYAT3 (kynurenine aminotransferase 3)
- FOXA1 (forkhead box A1)
- SFXN5 (sideroflexin 5)

Weak evidence from PAR-CLIP, PMID 22012620 (14):
- COL19A1 (collagen type XIX alpha 1 chain)
- DYRK2 (dual specificity tyrosine phosphorylation regulated kinase 2)
- EFNA5 (ephrin A5)
- GALNT3 (polypeptide N-acetylgalactosaminyltransferase 3)
- GMDS (GDP-mannose 4,6-dehydratase)
- HSPA1A (heat shock protein family A (Hsp70) member 1A)
- LIMA1 (LIM domain and actin binding 1)
- MDM2 (MDM2 proto-oncogene)
- MTPAP (mitochondrial poly(A) polymerase)
- PRR11 (proline rich 11)
- PTGIS (prostaglandin I2 synthase)
- TMLHE (trimethyllysine hydroxylase, epsilon)
- ZNF326 (zinc finger protein 326)
- ZNF764 (zinc finger protein 764)

Weak evidence from PAR-CLIP, PMID 22100165 (15):
- ALG14 (ALG14 UDP-N-acetylglucosaminyltransferase subunit)
- VPS36 (vacuolar protein sorting 36 homolog)
- TMEM158 (transmembrane protein 158)
- SGIP1 (SH3GL interacting endocytic adaptor 1)
- SH3TC2 (SH3 domain and tetratricopeptide repeats 2)
- KIF6 (kinesin family member 6)
- ZFAND5 (zinc finger AN1-type containing 5)
- LEPROTL1 (leptin receptor overlapping transcript like 1)
- CNKSR3 (CNKSR family member 3)
- SEMA5A (semaphorin 5A)
- AKT1 (AKT serine/threonine kinase 1)
- GPHRA (golgi pH regulator A)
- ITM2A (integral membrane protein 2A)
- GPHRB (golgi pH regulator B)
- MAN1A2 (mannosidase alpha class 1A member 2)

Weak evidence from PAR-CLIP, PMID 22291592 (2):
IKZF2, SLC7A5P2

Weak evidence from PAR-CLIP, PMID 23446348 (9):
- ARPP19 (cAMP regulated phosphoprotein 19)
- DENND4C (DENN domain containing 4C)
- H2AC21 (H2A clustered histone 21)
- MGAT4C (MGAT4 family member C)
- MORF4L1 (mortality factor 4 like 1)
- TIPRL (TOR signaling pathway regulator)
- ZIC5 (Zic family zinc finger 5)
- ZNF507 (zinc finger protein 507)
- ZNF793 (zinc finger protein 793)

Weak evidence from PAR-CLIP, PMID 23592263 (11):
- GIGYF1 (GRB10 interacting GYF protein 1)
- H2AZ1 (H2A.Z variant histone 1)
- MRPS27 (mitochondrial ribosomal protein S27)
- NAA50 (N-alpha-acetyltransferase 50, NatE catalytic subunit)
- NCK2 (NCK adaptor protein 2)
- PANK3 (pantothenate kinase 3)
- RTL8A (retrotransposon Gag like 8A)
- RTL8C (retrotransposon Gag like 8C)
- SLC16A7 (solute carrier family 16 member 7)
- UHMK1 (U2AF homology motif kinase 1)
- VHL (von Hippel-Lindau tumor suppressor)

Weak evidence from PAR-CLIP, PMID 24398324 (1):
MAPK8

Weak evidence from PAR-CLIP, PMID 26701625 (3):
- BCL9L (BCL9 like)
- SMYD5 (SMYD family member 5)
- STMP1 (short transmembrane mitochondrial protein 1)

Weak evidence from PAR-CLIP, PMID 27292025 (6):
DLGAP3, FOXN2, NIPAL3, RAP2C, SNAPC1, TSR1

microRNA: hsa-miR-496
